CD39 signalling
Organism: Mus musculus
Source: CellChatDB v2

Ligand -> receptor pairs (+ joins subunits):
Entpd1 -> Adora1 (cell-cell contact; PMID 21677139)
Entpd1 -> Adora2a (cell-cell contact; PMID 21677139)
Entpd1 -> Adora2b (cell-cell contact; PMID 21677139)
Entpd1 -> Tmigd3 (cell-cell contact; PMID 21677139)
Entpd1 -> Adora3 (cell-cell contact)

Ligand-side genes: Entpd1 (Ectonucleoside triphosphate diphosphohydrolase 1)
Receptor genes: Adora1 (Adenosine receptor A1); Adora2a (Adenosine receptor A2a); Adora2b (Adenosine receptor A2b); Adora3 (Adenosine receptor A3); Tmigd3 (Transmembrane domain-containing protein TMIGD3)